Reaction: cis-Zeatin riboside + H2O <=> cis-Zeatin + D-Ribose
KEGG reaction R08080

## Equation
cis-Zeatin riboside + H2O <=> cis-Zeatin + D-Ribose

## Compounds
H2O (C00001, H2O)
D-Ribose (C00121, C5H10O5)
cis-Zeatin (C15545, C10H13N5O)
cis-Zeatin riboside (C16449, C15H21N5O5)

## Substrate-product pairs
cis-Zeatin / cis-Zeatin riboside (RC00063)
D-Ribose / cis-Zeatin riboside (RC00318)

## Pathways
Zeatin biosynthesis (map00908)
Metabolic pathways (map01100)
Biosynthesis of secondary metabolites (map01110)
